Acbd4, acyl-Coenzyme A binding domain containing 4 (Mus musculus)
============================================================

Lipid-related gene in the LIPID MAPS Proteome Database (LMP004594). Gene ID 67131. UniProt Q80X94.

Synonyms: 2010009P05Rik; 2010015A21Rik; AI849317
Map Location: 11 11 D
Similarity: Contains ACB (acyl-CoA-binding) domain.
GO function: fatty-acyl-CoA binding (IEA)
Domains: Acyl-CoA-binding protein, ACBP; Acyl-CoA-binding protein, ACBP, conserved site; FERM/acyl-CoA-binding protein, 3-helical bundle